MNXR105200: Vitamin D-25-hydroxylase (D2)

Reaction: H(+) (MNXM1) + vitamin D2 (MNXM730751) + O2 (MNXM735438) + NADPH (MNXM738702) = NADP(+) (MNXM5) + 25-hydroxyvitamin D2 (MNXM734758) + H2O (WATER)
Mass and charge balanced.
EC numbers: 1.14.14.24 (vitamin D 25-hydroxylase)

The same reaction in each source database:
- BiGG VITD2Hm (Vitamin D-25-hydroxylase (D2)): H2O H2O + Nicotinamide adenine dinucleotide phosphate + 25-Hydroxyvitamin D2 = H+ + Nicotinamide adenine dinucleotide phosphate - reduced + O2 O2 + Vitamin D2; ergocalciferol
- SABIO-RK 13203: H+ + NADPH + O2 + Vitamin D2 = H2O + NADP+ + 25-Hydroxyvitamin D2
- VMH VITD2Hm: O2 + h + Nicotinamide adenine dinucleotide phosphate - reduced + vitamin D2 => Water + Nicotinamide adenine dinucleotide phosphate + 25-Hydroxyvitamin D2
